Organism: Acinetobacter baumannii (strain ACICU)

Member: Coenzyme PQQ synthesis protein B, gene pqqB (ACICU_01795), UniProt B2I0I2
  Function: May be involved in the transport of PQQ or its precursor to the periplasm.
  Evidence for the pathway: by sequence model
Member: Pyrroloquinoline-quinone synthase, gene pqqC (ACICU_01796), UniProt B2I0I3, EC 1.3.3.11
  6-(2-amino-2-carboxyethyl)-7,8-dioxo-1,2,3,4,7,8-hexahydroquinoline-2,4-dicarboxylate + 3 O2 = pyrroloquinoline quinone + 2 H2O2 + 2 H2O + H(+) [RHEA:10692]
  Function: Ring cyclization and eight-electron oxidation of 3a-(2-amino-2-carboxyethyl)-4,5-dioxo-4,5,6,7,8,9-hexahydroquinoline-7,9-dicarboxylic-acid to PQQ.
  Evidence for the pathway: by sequence model
Member: PqqA binding protein, gene pqqD (ACICU_01797), UniProt B2I0I4
  Function: Functions as a PqqA binding protein and presents PqqA to PqqE, in the pyrroloquinoline quinone (PQQ) biosynthetic pathway.
  Evidence for the pathway: by sequence model
Member: PqqA peptide cyclase, gene pqqE (ACICU_01798), UniProt B2I0I5, EC 1.21.98.4
  [PQQ precursor protein] + S-adenosyl-L-methionine = E-Y cross-linked-[PQQ precursor protein] + 5'-deoxyadenosine + L-methionine + H(+) [RHEA:56836]
  Cofactors: [4Fe-4S] cluster
  Function: Catalyzes the cross-linking of a glutamate residue and a tyrosine residue in the PqqA protein as part of the biosynthesis of pyrroloquinoline quinone (PQQ).
  Evidence for the pathway: by sequence model

Pathway: pyrroloquinoline quinone biosynthesis (cofactor biosynthesis) in Acinetobacter baumannii (strain ACICU).
